A pathway in Homo sapiens.

Interactions (the order is not curated; it follows the arrows of the diagram):
1. phylloquinone -> [Vitamin K absorption] (dashed line)
2. 1-butyrate -| NPC1L1 (butyrate could reduce the absorption of dietary cholesterol by downregulating the expression of NPC1L1 in the intestines)
3. 1-butyrate stimulates PPAR alpha (PPARA) (Butyrate is Peroxisome Proliferator-Activated Receptor (PPAR) agonist (dor both PPARα and PPARβ))
4. 1-butyrate stimulates PPAR beta (PPARD) (Butyrate is Peroxisome Proliferator-Activated Receptor (PPAR) agonist (dor both PPARα and PPARβ))
5. PPAR alpha (PPARA) -| NPC1L1 (activation of PPARα and PPARβ will decrease the expression of NPC1L1 in intestines)
6. PPAR beta (PPARD) -| NPC1L1 (activation of PPARα and PPARβ will decrease the expression of NPC1L1 in intestines)
7. Lithocholic acid stimulates VDR
8. Lithocholic acid stimulates PXR (NR1I2)
9. VDR stimulates CYP2C9 (VDR is a drug-activated nuclear receptor and has been shown to mediate the transcriptional upregulation of CYP2C gene.)
10. PXR (NR1I2) -| SR-BI (SCARB1)
11. PXR (NR1I2) stimulates CD36
12. PXR (NR1I2) stimulates NPC1L1
13. PXR (NR1I2) stimulates CYP2C9 (PXR is a drug-activated nuclear receptor and has been shown to mediate the transcriptional upregulation of CYP2C gene.)
14. menaquinone -> [Vitamin K absorption] (dashed line)
15. menaquinone stimulates PXR (NR1I2)
16. VKA is linked to (Warfarin, Coumatetralyl, Phenprocoumon, Acenocoumarol, Apaxiban, dicoumarol, Tioclomarol, Brodifacoum, Pindone, Chlorophacinone, Diphacinone, Anisindione, Fluindione, Phenindione)
17. VKA -> VKA metabolites (catalysed by CYP2C9)

Genes and proteins (8): NR1I2, PPARA, VDR, NPC1L1, CYP2C9, CD36, SCARB1, PPARD

Metabolites: 1-butyrate, Lithocholic acid, menaquinone, Warfarin, phylloquinone, Coumatetralyl, Phenprocoumon, Acenocoumarol, Apaxiban, dicoumarol, Tioclomarol, Brodifacoum, Pindone, Chlorophacinone, Diphacinone, Anisindione, Fluindione, Phenindione

This is the pathway: Effect of intestinal microbiome on anticoagulant response of vitamin K antagonists
Organism: Homo sapiens. WikiPathways WP5273.
Classified as: vitamin K antagonist drug pathway; hepatocyte; gut absorptive cell; vitamin and vitamin metabolites signaling pathway; vitamin K deficiency bleeding

A hypothetical pathway showing the interactions of metabolites produced by the intestinal microbiome, which can affects the anticoagulant response of vitamin K antagonists (VKAs).

Linked pathways: Vitamin K absorption
Diagram labels: Intestine; Coumarins (4-hydroxycoumarins) Most commonly used VKAs; Liver; Indandiones Left: rodenticides, 'first-generation' anticoagulants. Right: anticoagulants more toxic than warfarin, rarely used.
Notes on components:
- PXR (NR1I2): AKA regnane X receptor, NR1I2
- PXR (NR1I2): PXR is a drug-activated nuclear receptor, and has been shown to mediate the transcriptional upregulation of CYP2C gene
- 1-butyrate: short-chain fatty acids (SCFAs); other SCFAs prodcued by the intestinal bacteria are propionic and acetic acids.
- 1-butyrate: butyrate could reduce the absorption of dietary cholesterol by downregulating the expression of NPC1L1 in the intestines
- 1-butyrate: Butyrate is Peroxisome Proliferator-Activated Receptor (PPAR) agonist (dor both PPARα and PPARβ)
- PPAR alpha (PPARA): AKA PPARA, PPARα, the peroxisome proliferator-activated receptor α
- PPAR alpha (PPARA): activation of PPARα and PPARβ will decrease the expression of NPC1L1 in intestines
- VDR: AKA vitamin D receptor
- VDR: VDR is a drug-activated nuclear receptor and has been shown to mediate the transcriptional upregulation of CYP2C gene.
- Lithocholic acid: secondary bile acid produced by intestinal bacteria
- Lithocholic acid: Could activate PXR (72), and is a vitamin D receptor (VDR) agonist.
- menaquinone: Figure in paper describes menaquinone, text mentiones: "MK-4 has been found as the most common menaquinone in humans, as well as the only menaquinone converted by phylloquinone. The other menaquinone is synthesized by some obligate and facultative anaerobic bacteria. Except for MK-4, the other menaquinone in humans is mostly synthesized by intestinal bacteria. [PMID:35510250]. Therefore, annotated with overarching Vit.K2 ID from chebi (which should constitute all subforms)
- NPC1L1: AKA NPC1like intracellular cholesterol transporter 1;
- phylloquinone: NPC1L1 is a regulatory factor of intestinal phylloquinone absorption
- CYP2C9: AKA cytochrome P450 Family 2 Subfamily C Member 9.
- SR-BI (SCARB1): AKA Scavenger receptor class B member 1
- PPAR beta (PPARD): AKA PPARB, PPARβ, the peroxisome proliferator-activated receptor β; PPARbeta (formerly PPARdelta)
- PPAR beta (PPARD): activation of PPARα and PPARβ will decrease the expression of NPC1L1 in intestines
- Apaxiban: AKA Eliquis, alternative to warfarin
Literature for components:
- menaquinone: PMID 35510250
- phylloquinone: PMID 35510250
References:
- Han Yan et al. (2022) The Relationship Among Intestinal Bacteria, Vitamin K and Response of Vitamin K Antagonist: A Review of Evidence and Potential Mechanism Front Med (Lausanne). PMID 35510250